Enzyme: 2-oxo-4-hydroxy-4-carboxy-5-ureidoimidazoline decarboxylase
EC 4.1.1.97
Class: Lyases > Carbon-carbon lyases > Carboxy-lyases
Systematic name: 5-hydroxy-2-oxo-4-ureido-2,5-dihydro-1H-imidazole-5-carboxylate carboxy-lyase [(S)-allantoin-forming]
Also called: OHCU decarboxylase; hpxQ (gene name); PRHOXNB (gene name)

[Reaction]
  5-hydroxy-2-oxo-4-ureido-2,5-dihydro-1H-imidazole-5-carboxylate = (S)-allantoin + CO2

[Reactions in KEGG]
  5-Hydroxy-2-oxo-4-ureido-2,5-dihydro-1H-imidazole-5-carboxylate <=> (S)-Allantoin + CO2 (R06604)

[Substrates]
  5-hydroxy-2-oxo-4-ureido-2,5-dihydro-1H-imidazole-5-carboxylate

[Products]
  (S)-allantoin; CO2

[Pathways]
  Purine metabolism (map00230)
  Metabolic pathways (map01100)
  Microbial metabolism in diverse environments (map01120)

[Comment]
  This enzyme is part of the pathway from urate to (S)-allantoin, which is present in bacteria, plants and animals (but not in humans).

[Orthologs]
  urate oxidase / 2-oxo-4-hydroxy-4-carboxy-5-ureidoimidazoline decarboxylase (pucL, K16838)
  2-oxo-4-hydroxy-4-carboxy-5-ureidoimidazoline decarboxylase (hpxQ, K16840)
  5-hydroxyisourate hydrolase / 2-oxo-4-hydroxy-4-carboxy-5-ureidoimidazoline decarboxylase (TTHL, K13484): Arabidopsis TTL
  2-oxo-4-hydroxy-4-carboxy-5-ureidoimidazoline decarboxylase (PRHOXNB, URAD, K13485): human URAD

[History]
  EC 4.1.1.97 created 2014

[References]
  Ramazzina I et al. Completing the uric acid degradation pathway through phylogenetic comparison of whole genomes. Nat Chem Biol 2:144-8 (2006) PMID:16462750
  Cendron L et al. The structure of 2-oxo-4-hydroxy-4-carboxy-5-ureidoimidazoline decarboxylase provides insights into the mechanism of uric acid degradation. J Biol Chem 282:18182-9 (2007) PMID:17428786
  Kim K et al. Structural and functional basis for (S)-allantoin formation in the ureide pathway. J Biol Chem 282:23457-64 (2007) PMID:17567580
  French JB and Ealick SE. Structural and mechanistic studies on Klebsiella pneumoniae 2-Oxo-4-hydroxy-4-carboxy-5-ureidoimidazoline decarboxylase. J Biol Chem 285:35446-54 (2010) PMID:20826786
